Target: APC+AXIN1+GSK3B
Organism: Homo sapiens
Identifier: complex of O15169_P25054_P49841

Regulation collected from pathway and interaction resources:
- CSNK1A1 (Casein kinase I isoform alpha) activates APC+AXIN1+GSK3B [SIGNOR; PMID 19293931, 22083140]
- DVL1 (Segment polarity protein dishevelled homolog DVL-1) inhibits APC+AXIN1+GSK3B [SIGNOR; PMID 10196136, 20837657]
- LRP6 (Low-density lipoprotein receptor-related protein 6) inhibits APC+AXIN1+GSK3B [SIGNOR; PMID 18632848, 19107203]
- AMER1 (APC membrane recruitment protein 1) activates APC+AXIN1+GSK3B [SIGNOR; PMID 21304492]
- APC2 (Adenomatous polyposis coli protein 2) activates APC+AXIN1+GSK3B [SIGNOR; PMID 9601641]
- AURKA (Aurora kinase A) inhibits APC+AXIN1+GSK3B [SIGNOR; PMID 19060929]
- AXIN2 (Axin-2) activates APC+AXIN1+GSK3B [SIGNOR; PMID 10911903]
- CDC14B (Dual specificity protein phosphatase CDC14B) activates APC+AXIN1+GSK3B [SIGNOR; PMID 18662541]
- CSNK1D (Casein kinase I isoform delta) activates APC+AXIN1+GSK3B [SIGNOR; PMID 12000790]
- CSNK1E (Casein kinase I isoform epsilon) activates APC+AXIN1+GSK3B [SIGNOR; PMID 12000790]
- DVL2 (Segment polarity protein dishevelled homolog DVL-2) activates APC+AXIN1+GSK3B [SIGNOR; PMID 17529994]
- FRAT1 (Proto-oncogene FRAT1) activates APC+AXIN1+GSK3B [SIGNOR; PMID 9635432]
- GNAS (Neuroendocrine secretory protein 55) activates APC+AXIN1+GSK3B [SIGNOR; PMID 16293724]
- GNAS (Protein ALEX) activates APC+AXIN1+GSK3B [SIGNOR; PMID 16293724]
- GNAS (Guanine nucleotide-binding protein G(s) subunit alpha isoforms short) activates APC+AXIN1+GSK3B [SIGNOR; PMID 16293724]
- GNAS (Guanine nucleotide-binding protein G(s) subunit alpha isoforms XLas) activates APC+AXIN1+GSK3B [SIGNOR; PMID 16293724]
- IGF1 (Insulin-like growth factor 1) inhibits APC+AXIN1+GSK3B [SIGNOR; PMID 16039586]
- LRP5 (Low-density lipoprotein receptor-related protein 5) inhibits APC+AXIN1+GSK3B [SIGNOR; PMID 11336703]
- LRP5+LRP6 complex inhibits APC+AXIN1+GSK3B [SIGNOR; PMID 19107203]
- MAP4K5 (Mitogen-activated protein kinase kinase kinase kinase 5) inhibits APC+AXIN1+GSK3B [SIGNOR; PMID 16914735]
- MAPK1 (Mitogen-activated protein kinase 1) inhibits APC+AXIN1+GSK3B [SIGNOR; PMID 28646232]
- MAPK3 (Mitogen-activated protein kinase 3) inhibits APC+AXIN1+GSK3B [SIGNOR; PMID 28646232]
- PPM1A (Protein phosphatase 1A) inhibits APC+AXIN1+GSK3B [SIGNOR; PMID 10644691]
- RNF146 (E3 ubiquitin-protein ligase RNF146) inhibits APC+AXIN1+GSK3B [SIGNOR; PMID 21799911]
- TNKS (Poly [ADP-ribose] polymerase tankyrase-1) inhibits APC+AXIN1+GSK3B [SIGNOR; PMID 19759537]
- TNKS2 (Poly [ADP-ribose] polymerase tankyrase-2) inhibits APC+AXIN1+GSK3B [SIGNOR; PMID 19759537]
- Signalling regulators without a cited paper, each inhibits APC+AXIN1+GSK3B: DVL1+FRAT1, DVL1+FRAT2, DVL2+FRAT1, DVL2+FRAT2, DVL3+FRAT1, DVL3+FRAT2 [KEGG-MEDICUS]

Intercellular roles and location: intracellular, plasma membrane